MNXR148244: L-glycol:NAD+ oxidoreductase

Reaction: NADH (MNXM10) + 2-Hydroxycarbonyl compound (MNXM733554) = an L-glycol (MNXM3038) + NAD(+) (MNXM8)
Not balanced or not checked.
Compounds:
- NADH (MNXM10; chebi:57945), C21H27N7O14P2, charge -2, SMILES NC(=O)C1=CN([C@@H]2O[C@H](COP(=O)([O-])OP(=O)([O-])OC[C@H]3O[C@@H](N4C=NC5=C4N=CN=C5N)[C@H](O)[C@@H]3O)[C@@H](O)[C@H]2O)C=CC1
- 2-Hydroxycarbonyl compound (MNXM733554; seedM:cpd12366), C2H3O2*, charge 0, SMILES [*]C(O)C=O
- an L-glycol (MNXM3038; chebi:27636), C2H5O2*, charge 0, SMILES [*][C@@H](O)CO
- NAD(+) (MNXM8; chebi:57540), C21H26N7O14P2, charge -1, SMILES NC(=O)C1=CC=C[N+]([C@@H]2O[C@H](COP(=O)([O-])OP(=O)([O-])OC[C@H]3O[C@@H](N4C=NC5=C4N=CN=C5N)[C@H](O)[C@@H]3O)[C@@H](O)[C@H]2O)=C1
EC numbers: 1.1.1.185 (L-glycol dehydrogenase)

The same reaction in each source database:
- ModelSEED rxn06416 (L-glycol:NAD+ oxidoreductase; R03584): NAD + L-Glycol = NADH + H+ + 2-Hydroxycarbonyl compound
